A KEGG ortholog group

Reactions catalysed:
- N-Methyl-L-glutamate + Acceptor + H2O <=> L-Glutamate + Formaldehyde + Reduced acceptor (R00609)

Pathways:
- Methane metabolism (map00680)
- Metabolic pathways (map01100)
- Microbial metabolism in diverse environments (map01120)

Functional classification:
- Enzymes > 1. Oxidoreductases > 1.5  Acting on the CH-NH group of donors > 1.5.99  With unknown physiological acceptors > 1.5.99.5  methylglutamate dehydrogenase

Name of this ortholog: methylglutamate dehydrogenase subunit C
KEGG ortholog K22086
Symbol: mgdC
EC: 1.5.99.5

Cross-references:
- COG: COG0404 COG0446
- GO: 0050099

References:
- Gruffaz C et al. Genes of the N-methylglutamate pathway are essential for growth of Methylobacterium extorquens DM4 with monomethylamine. Appl Environ Microbiol 80:3541-50 (2014) doi:10.1128/AEM.04160-13
